Biotin biosynthesis in Burkholderia mallei (strain ATCC 23344)

Class: Cofactor biosynthesis

Member: 8-amino-7-oxononanoate synthase, gene bioF (BMA0101), UniProt Q62MX1, EC 2.3.1.47
  6-carboxyhexanoyl-[ACP] + L-alanine + H(+) = (8S)-8-amino-7-oxononanoate + holo-[ACP] + CO2 [RHEA:42288]
  Cofactors: pyridoxal 5'-phosphate
  Function: Catalyzes the decarboxylative condensation of pimeloyl-[acyl-carrier protein] and L-alanine to produce 8-amino-7-oxononanoate (AON), [acyl-carrier protein], and carbon dioxide.
  Evidence for the pathway: by sequence model

Sub-pathway: biotin from 7,8-diaminononanoate
Step 1 of 2: ATP-dependent dethiobiotin synthetase BioD, gene bioD (BMA0102), UniProt Q62MX0, EC 6.3.3.3
  (7R,8S)-7,8-diammoniononanoate + CO2 + ATP = (4R,5S)-dethiobiotin + ADP + phosphate + 3 H(+) [RHEA:15805]
  Cofactors: Mg(2+)
  Location: Cytoplasm
  Function: Catalyzes a mechanistically unusual reaction, the ATP-dependent insertion of CO2 between the N7 and N8 nitrogen atoms of 7,8-diaminopelargonic acid (DAPA, also called 7,8-diammoniononanoate) to form a ureido ring.
  Evidence for the pathway: by sequence model
Step 2 of 2: Biotin synthase, gene bioB (BMA0103), UniProt Q62MW9, EC 2.8.1.6
  (4R,5S)-dethiobiotin + (sulfur carrier)-SH + 2 reduced [2Fe-2S]-[ferredoxin] + 2 S-adenosyl-L-methionine = (sulfur carrier)-H + biotin + 2 5'-deoxyadenosine + 2 L-methionine + 2 oxidized [2Fe-2S]-[ferredoxin] [RHEA:22060]
  Cofactors: [4Fe-4S] cluster, [2Fe-2S] cluster
  Evidence for the pathway: by sequence model
